Relations of Homo sapiens SUPT5H in PhosphoSitePlus, through Pathway Commons

SUPT5H has its phosphorylation controlled by CDK1 [PMID 17924679, 18212344, 18220336, 18234856, 18452278, 18669648 and 52 more]; CDK2 [PMID 10757782, 16427012, 17924679, 18212344, 18220336, 18234856 and 54 more]; CDK7 [PMID 10757782, 16427012, 18847512, 23186163, 23749302, 24275569 and 3 more]; CDK9 [PMID 10757782, 16427012, 17924679, 18212344, 18220336, 18234856 and 55 more].